E3 ubiquitin ligase: KBTBD7 (kelch repeat and BTB domain containing 7)
Species: Homo sapiens
Database: UbiBrowser, known E3 ligase substrates
Description: E3 family: BTB_3

Substrates (1):
- TIAM1 (TIAM Rac1 associated GEF 1): Thus, we conclude that TIAM1 is ubiquitylated by CUL3KBTBD6/7, possibly by K48-linked chains; PMID 25684205
